L-valine biosynthesis in Helicobacter pylori (strain J99 / ATCC 700824) (Campylobacter pylori J99)

Class: Amino-acid biosynthesis

Sub-pathway: L-valine from pyruvate
Step 2 of 4: Ketol-acid reductoisomerase (NADP(+)), gene ilvC (jhp_0313), UniProt Q9ZMA9, EC 1.1.1.86
  (2R)-2,3-dihydroxy-3-methylbutanoate + NADP(+) = (2S)-2-acetolactate + NADPH + H(+) [RHEA:22068]
  (2R,3R)-2,3-dihydroxy-3-methylpentanoate + NADP(+) = (S)-2-ethyl-2-hydroxy-3-oxobutanoate + NADPH + H(+) [RHEA:13493]
  Cofactors: Mg(2+)
  Evidence for the pathway: by sequence model
Step 4 of 4: Branched-chain-amino-acid aminotransferase, gene ilvE (jhp_1361), UniProt Q9ZJF1, EC 2.6.1.42
  L-leucine + 2-oxoglutarate = 4-methyl-2-oxopentanoate + L-glutamate [RHEA:18321]
  L-isoleucine + 2-oxoglutarate = (S)-3-methyl-2-oxopentanoate + L-glutamate [RHEA:24801]
  L-valine + 2-oxoglutarate = 3-methyl-2-oxobutanoate + L-glutamate [RHEA:24813]
  Cofactors: pyridoxal 5'-phosphate
